MNXR137629: b-ketoacyl synthetase (C17:1)

Reaction: propanoyl-CoA + 7 Malonyl-acyl-carrierprotein- + 13 NADPH = 7 CO2 + 13 NADP(+) + CoA + 6 ACP + heptadecenoyl ACP (C17:1ACP) + 7 H2O
Not balanced or not checked.
Compounds:
- propanoyl-CoA (MNXM1364266; chebi:57392), C24H36N7O17P3S, charge -4, SMILES CCC(=O)SCCNC(=O)CCNC(=O)[C@H](O)C(C)(C)COP(=O)([O-])OP(=O)([O-])OC[C@H]1O[C@@H](N2C=NC3=C2N=CN=C3N)[C@H](O)[C@@H]1OP(=O)([O-])[O-]
- Malonyl-acyl-carrierprotein- (MNXM731940; seedM:cpd11492)
- NADPH (MNXM738702; chebi:57783), C21H26N7O17P3, charge -4, SMILES NC(=O)C1=CN([C@@H]2O[C@H](COP(=O)([O-])OP(=O)([O-])OC[C@H]3O[C@@H](N4C=NC5=C4N=CN=C5N)[C@H](OP(=O)([O-])[O-])[C@@H]3O)[C@@H](O)[C@H]2O)C=CC1
- CO2 (MNXM13; chebi:16526), CO2, charge 0, SMILES O=C=O
- NADP(+) (MNXM5; chebi:58349), C21H25N7O17P3, charge -3, SMILES NC(=O)C1=CC=C[N+]([C@@H]2O[C@H](COP(=O)([O-])OP(=O)([O-])OC[C@H]3O[C@@H](N4C=NC5=C4N=CN=C5N)[C@H](OP(=O)([O-])[O-])[C@@H]3O)[C@@H](O)[C@H]2O)=C1
- CoA (MNXM727276; chebi:57287), C21H32N7O16P3S, charge -4, SMILES CC(C)(COP(=O)([O-])OP(=O)([O-])OC[C@H]1O[C@@H](N2C=NC3=C2N=CN=C3N)[C@H](O)[C@@H]1OP(=O)([O-])[O-])[C@@H](O)C(=O)NCCC(=O)NCCS
- ACP (MNXM740696; seedM:cpd11493)
- heptadecenoyl ACP (C17:1ACP) (MNXM8710; seedM:cpd17021)
- H2O (WATER; mnx:WATER), H2O, charge 0, SMILES [H]O[H]
EC numbers: 2.3.1.41 (beta-ketoacyl-[acyl-carrier-protein] synthase I)

The same reaction in each source database:
- ModelSEED rxn13674 (b-ketoacyl synthetase (C17:1); C171SN): 13 NADPH + 20 H+ + Propionyl-CoA + 7 Malonyl-acyl-carrierprotein- = 7 H2O + 13 NADP + CoA + 7 CO2 + 6 ACP + heptadecenoyl ACP (C17:1ACP)
